a 1-acyl-2-(9Z-octadecenoyl)-sn-glycero-3-phosphate (cpd40511) in ModelSEED biochemistry

formula C22H38O8PR, charge -2; SMILES *C(=O)OC[C@H](COP(=O)([O-])[O-])OC(=O)CCCCCCC/C=C\CCCCCCCC

Synonyms: 1-acyl-2-(9Z)-octadecenoyl-sn-glycero-3-phosphate(2-)

ChEBI 74917

Formed in:
- Oleoyl-CoA + 1-Acyl-sn-glycerol 3-phosphate <=> CoA + a 1-acyl-2-(9Z-octadecenoyl)-sn-glycero-3-phosphate (rxn50651)
Consumed in:
- H2O + a 1-acyl-2-(9Z-octadecenoyl)-sn-glycero-3-phosphate <=> Carboxylic acid + 2-(9Z-octadecenoyl)-sn-glycero-3-phosphate (rxn51334)